Myocardial Ischemia
Organism: Homo sapiens
Source: DisGeNet, disease

Members (170):
1. ACOT2, ACTB, ADIPOQ, ADM2, ADRB1, ADRB2, AGT, AK1, ALDH6A1, ALDOA, APLP2, AREG, ATP1A1, BHLHE40, BMAL1, C1QB, CALR, CAMK2D, CANX, CCL2, CCL3, CCL4, CCND1, CCND2, CD36, CD38, CDH2, CEBPD, CES3, CIRBP, CLEC10A, COX5B, CPT1B, CRK, CRP, CTSC, CTTNBP2, CX3CL1, CXCL10, CXCL2, DCN, DLAT, DNM1L, DUSP1, DUSP6, EDN1, EGR2, EIF2A, EIF2AK3, ELN
2. ENSA, F2RL1, F3, FABP5, FEV, FEZ2, FGF1, FGF2, GATM, GBP2, GCH1, GCLC, GDF15, GHR, GK, GNA12, GSTA1, GSTM2, GSTP1, GYG1, HADHA, HGF, HIVEP2, HK1, HK2, HMGB1, HMGCS2, HMOX1, HSPA1A, HSPA2, HSPA9, ICAM1, ID1, ID3, IFNGR1, IGF1, IGFBP3, IL1A, IL1B, IL6, IL6ST, IRF1, JAK2, JUNB, KCNJ8, KDR, KITLG, KLF4, MAP3K8, MAPK14
3. MAPRE1, MEOX2, MSN, MX1, NCL, NEDD4, NFKBIA, NOS3, NPPA, NPTN, NR4A1, P4HB, PDE4B, PDHA1, PDK4, PDLIM5, PEBP1, PFKFB3, PFKM, PGM1, PLA2G2A, POMC, PPAT, PPM1B, PPP2CA, PPP3R1, PRDX6, PRKCE, PSMB5, PTPRA, PYGB, RAB12, RAB1B, RAB5A, RAB7A, RALBP1, RGCC, RHOC, RLN3, RPL17, RSAD2, RTN1, RXRG, RYR2, SELE, SELP, SLC6A6, SLC8A1, SNAP23, SOCS3
4. SOD2, SPARC, STAT5A, SULT1A1, TAP1, TFRC, TLE4, TLE5, TMED2, TMPO, TNF, TNNT2, TUBA1A, TXNRD1, UGCG, UQCRFS1, VCAM1, VEGFA, ZEB1, ZFP36